Dihydroxy-eicosatetraenoates
============================

SwissLipids class SLM:000501321.
Parent class: Eicosanoid derivatives
ChEBI: CHEBI:131877
Lipid structures in the class: 3